Diphenhydramine laurylsulfate (JAN)
KEGG drug D03360
Also called: Vena (TN)

## Properties
Formula: C12H26O4S. C17H21NO
Exact mass: 521.3175
Mol weight: 521.75

## Efficacy
Antiallergic, H1 receptor antagonist

## Targets
HRH1

## Pathways of the targets
Calcium signaling pathway (hsa04020)
Neuroactive ligand-receptor interaction (hsa04080)

## Interactions
CYP inhibition: CYP2D6
Transporter inhibition: SLC22A2
Drug interaction

## Class
Anti-allergic agent
DG01557  Histamine receptor antagonist
DG01482  Histamine receptor H1 antagonist

## Classification
Anatomical Therapeutic Chemical (ATC) classification > D DERMATOLOGICALS > D04 ANTIPRURITICS, INCL. ANTIHISTAMINES, ANESTHETICS, ETC. > D04A ANTIPRURITICS, INCL. ANTIHISTAMINES, ANESTHETICS, ETC. > D04AA Antihistamines for topical use > D04AA32 Diphenhydramine
Anatomical Therapeutic Chemical (ATC) classification > R RESPIRATORY SYSTEM > R06 ANTIHISTAMINES FOR SYSTEMIC USE > R06A ANTIHISTAMINES FOR SYSTEMIC USE > R06AA Aminoalkyl ethers > R06AA02 Diphenhydramine
Classification of Japanese OTC drugs > Agents for integumentary system > 57 Analgesic, antipruritic, astringent, and anti-inflammatory remedies (incl. gel patches)
Risk category of Japanese OTC drugs > Third-class OTC drugs > Inorganic and organic chemicals > Diphenhydramine
Drug groups > Anti-allergic agent > DG01557  Histamine receptor antagonist > DG01482  Histamine receptor H1 antagonist > DG00390  Diphenhydramine
Target-based classification of drugs > G Protein-coupled receptors > Rhodopsin family > Histamine > HRH1

## Comment
Diphenhydramine derivative
ATC code: D04AA32 R06AA02
Chemical structure group: DG00390
Product (DG00390): D00300<JP> D00669<JP/US> D00520<JP/US>

## Cross-references
PubChem: 17397509
LigandBox: D03360
